ROBINSON_COLD_DIFF
Arabidopsis thaliana, PlantGSEA

Expression profiles of previously characterised cold-regulated genes (Table3 PubmedID:18808718)

Collection: Literature

Genes (29):
AZI1, SRC2, KIN2, CAT3, CBF1, LTI30, CAX4, DREB1A, COR413-PM1, COR15B, COR15A, LTI78, KIN1, AT3G02480, ERD5, ELIP1, ERD10, SAG21, RD19, ADS2, COR47, TT4, LOS2, RAB18, TT5,
CBF2, RAV1, TIL, AT4G30650
